Antimony Sodium Gluconate
Mesocricetus auratus, Comparative Toxicogenomics Database, MeSH D000967

Interactions in context:
- [Antimony Sodium Gluconate co-treated with Isosorbide Dinitrate] results in decreased activity of CASP3 protein (PMID 20576500)
